ORP1B, oxysterol binding protein-related protein 1B (Arabidopsis thaliana)

Lipid-related gene in the LIPID MAPS Proteome Database (LMP010717). Gene ID 817654. UniProt Q8S8P9.

Synonyms: F7F1.24; F7F1_24; ORP1B; OSBP(oxysterol binding protein)-related protein 1B
Alternate names: oxysterol binding protein-related protein 1B
Function: May be involved in the transport of sterols. {ECO:0000250}.
Similarity: Belongs to the OSBP family. {ECO:0000305}.
Tissue Specificity: Expressed at low levels in flowers. {ECO:0000269 PubMed:16897474}.
GO function: lipid binding (IEA)
GO process: lipid transport (IEA)
Domains: Oxysterol-binding protein